Automatic matches of the figure's words to Homo sapiens gene names (unchecked): SLC35A1, SLC35C1, SLC35B4, SLC35A3, ATP2A2, SLC35A2, GPHRB
Automatic matches of the figure's words to Mus musculus gene names (unchecked): Slc35a1, Slc35c1, Slc35b4, Slc35a3, Atp2a2, Slc35a2

Caption: Translocation of selected NSs into the mammalian Golgi—a postulated view. (A) GDP-Fuc is transported in more than one route. SLC35C1 transporter carries the majority of the GDP-Fuc pool produced from GDP-Man in the de novo biosynthetic pathway but does not utilize the pool of the GDP-Fuc formed in the salvage biosynthetic pathway. The latter can be translocated by another carrier(s), including a potential one with a very low Km able to utilize physiological GDP-Fuc concentrations. (B) The identity of the major transporter of UDP-GlcNAc is unclear. The involvement of SLC35A3 in the process of transport of UDP-GlcNAc for the formation of antennae in complex-type N-glycans cannot be excluded but it seems to be redundant for the wild-type glycosylation phenotype. (C) SLC35A1 is a major transporter of CMP-Sia but a minor portion of CMP-Sia can translocate to the Golgi in its absence through an unknown route. (D) UDP-Gal likely has an alternative transporter to SLC35A2. The latter forms a binary complex with SLC35A3 and both can interact with multiple other proteins including GlcNAc transferases (Mgats) and other proteins (ATPases e.g., ATP2A2 or pH regulators e.g., GPR89B, etc.). In addition, SLC35A2 associates with Gal transferases (B4GalTs), B4GalT1 and B4GalT4. (E) SLC35B4 is resident to the ER, not to the Golgi. Its correct localization is dependent on the presence of the native C-terminal sequence including a conserved dilysine motif. The perturbation of this motif including attachment of C-terminal tags results in protein mislocalization.
Paper: Delivery of Nucleotide Sugars to the Mammalian Golgi: A Very Well (un)Explained Story. Dorota Maszczak-Seneczko, et al. Int J Mol Sci. 2022 Aug;23(15):8648. PMC9368800, F1
Pathway figure: Delivery of Nucleotide Sugars to the Mammalian Golgi: A Very Well (un)Explained Story
